Pathway figure: Experimental design for omics approach
Paper: Proteotranscriptomic Measurements of E6-Associated Protein (E6AP) Targets in DU145 Prostate Cancer Cells. Twishi Gulati, et al. Mol Cell Proteomics. 2018 Jun;17(6):1170-1183. PMC5986238, F1

Caption: Experimental design for omics approach. DU145 cells transduced with shE6AP and shControl were treated with 0.2 μg/ml dox for 2.5 days. Changes in mRNA and protein expression between triplicate samples of DU145 shE6AP + dox and shControl + dox cells were assessed by Hi Seq 2500 and SILAC-based LC-MS/MS analysis. Significantly altered transcripts and proteins were subjected to pathway analysis. Top regulated candidates altered at both transcript and protein levels were validated using qRT-PCR.
